Raloxifene Hydrochloride (part 2 of 4)
Homo sapiens, Comparative Toxicogenomics Database, MeSH D020849

- ESR1 protein affects the reaction [Raloxifene Hydrochloride results in increased expression of PLPP3 mRNA] (PMID 14699072)
- ESR1 protein affects the reaction [Raloxifene Hydrochloride results in increased expression of TGFB3 mRNA] (PMID 14699072)
- ESR1 protein affects the reaction [Raloxifene Hydrochloride results in increased expression of ZFP36 mRNA] (PMID 14699072)
- [ESR1 protein co-treated with ESR2 protein] affects the reaction [Raloxifene Hydrochloride results in increased cleavage of PARP1 protein] (PMID 22965848)
- ESR1 protein promotes the reaction [Raloxifene Hydrochloride results in increased activity of TERT protein] (PMID 16798746)
- Raloxifene Hydrochloride affects the folding of and affects the activity of ESR1 protein (PMID 17299137)
- Raloxifene Hydrochloride binds to and affects the activity of ESR1 protein (PMID 18976723)
- Raloxifene Hydrochloride binds to and results in decreased activity of ESR1 protein (PMID 20362049, 20435135, 25012808)
- [Raloxifene Hydrochloride binds to ESR1 protein] which binds to SERPINB9 protein (PMID 14617632)
- [Raloxifene Hydrochloride binds to ESR1 protein] which binds to TFF1 protein (PMID 14617632)
- [Raloxifene Hydrochloride co-treated with ESR1 protein] results in decreased expression of HAS2 mRNA (PMID 19059307)
- [Raloxifene Hydrochloride co-treated with ESR1 protein] results in decreased expression of KCNN4 mRNA (PMID 19059307)
- [Raloxifene Hydrochloride co-treated with ESR1 protein] results in decreased expression of LINC00312 mRNA (PMID 19059307)
- [Raloxifene Hydrochloride co-treated with ESR1 protein] results in decreased expression of LMCD1 mRNA (PMID 19059307)
- [Raloxifene Hydrochloride co-treated with ESR1 protein] results in decreased expression of PLAU mRNA (PMID 19059307)
- [Raloxifene Hydrochloride co-treated with ESR1 protein] results in decreased expression of RGS16 mRNA (PMID 19059307)
- [Raloxifene Hydrochloride co-treated with ESR1 protein] results in decreased expression of SLN mRNA (PMID 19059307)
- [Raloxifene Hydrochloride co-treated with ESR1 protein] results in decreased expression of TGFBI mRNA (PMID 19059307)
- [Raloxifene Hydrochloride co-treated with ESR1 protein] results in decreased expression of TNFRSF11B mRNA (PMID 19059307)
- [Raloxifene Hydrochloride co-treated with ESR1 protein] results in decreased expression of TXNIP mRNA (PMID 19059307)
- [Raloxifene Hydrochloride co-treated with ESR1 protein] results in increased expression of FHL2 mRNA (PMID 19059307)
- [Raloxifene Hydrochloride co-treated with ESR1 protein] results in increased expression of G0S2 mRNA (PMID 19059307)
- [Raloxifene Hydrochloride co-treated with ESR1 protein] results in increased expression of GRK5 mRNA (PMID 19059307)
- [Raloxifene Hydrochloride co-treated with ESR1 protein] results in increased expression of HEG1 mRNA (PMID 19059307)
- [Raloxifene Hydrochloride co-treated with ESR1 protein] results in increased expression of HK1 mRNA (PMID 19059307)
- [Raloxifene Hydrochloride co-treated with ESR1 protein] results in increased expression of IDH2 mRNA (PMID 19059307)
- [Raloxifene Hydrochloride co-treated with ESR1 protein] results in increased expression of ISG20 mRNA (PMID 19059307)
- [Raloxifene Hydrochloride co-treated with ESR1 protein] results in increased expression of KCTD12 mRNA (PMID 19059307)
- [Raloxifene Hydrochloride co-treated with ESR1 protein] results in increased expression of KLRC2 mRNA (PMID 19059307)
- [Raloxifene Hydrochloride co-treated with ESR1 protein] results in increased expression of LPL mRNA (PMID 19059307)
- [Raloxifene Hydrochloride co-treated with ESR1 protein] results in increased expression of MSMB mRNA (PMID 19059307)
- [Raloxifene Hydrochloride co-treated with ESR1 protein] results in increased expression of NLRP3 mRNA (PMID 19059307)
- [Raloxifene Hydrochloride co-treated with ESR1 protein] results in increased expression of NPR2 mRNA (PMID 19059307)
- [Raloxifene Hydrochloride co-treated with ESR1 protein] results in increased expression of OSBPL3 mRNA (PMID 19059307)
- [Raloxifene Hydrochloride co-treated with ESR1 protein] results in increased expression of PFKFB3 mRNA (PMID 19059307)
- [Raloxifene Hydrochloride co-treated with ESR1 protein] results in increased expression of PTPRE mRNA (PMID 19059307)
- [Raloxifene Hydrochloride co-treated with ESR1 protein] results in increased expression of RASGRP1 mRNA (PMID 19059307)
- [Raloxifene Hydrochloride co-treated with ESR1 protein] results in increased expression of RET mRNA (PMID 19059307)
- [Raloxifene Hydrochloride co-treated with ESR1 protein] results in increased expression of RGS4 mRNA (PMID 19059307)
- [Raloxifene Hydrochloride co-treated with ESR1 protein] results in increased expression of RHOBTB3 mRNA (PMID 19059307)
- [Raloxifene Hydrochloride co-treated with ESR1 protein] results in increased expression of RIPOR2 mRNA (PMID 19059307)
- [Raloxifene Hydrochloride co-treated with ESR1 protein] results in increased expression of SEMA3B mRNA (PMID 19059307)
- [Raloxifene Hydrochloride co-treated with ESR1 protein] results in increased expression of SGK1 mRNA (PMID 19059307)
- [Raloxifene Hydrochloride co-treated with ESR1 protein] results in increased expression of SYBU mRNA (PMID 19059307)
- [Raloxifene Hydrochloride co-treated with ESR1 protein] results in increased expression of TIPARP mRNA (PMID 19059307)
- [Raloxifene Hydrochloride co-treated with ESR1 protein] results in increased expression of TMOD1 mRNA (PMID 19059307)
- [Raloxifene Hydrochloride co-treated with ESR1 protein] results in increased expression of TMPRSS3 mRNA (PMID 19059307)
- [Raloxifene Hydrochloride co-treated with ESR1 protein] results in increased expression of ZNF395 mRNA (PMID 19059307)
- Raloxifene Hydrochloride inhibits the reaction [ESR1 protein binds to RELA protein] (PMID 16497877)
- Raloxifene Hydrochloride inhibits the reaction [Estradiol binds to ESR1 protein] (PMID 9751507)
- Raloxifene Hydrochloride inhibits the reaction [Estradiol results in increased expression of ESR1 protein] (PMID 27163517)
- Raloxifene Hydrochloride inhibits the reaction [trichostatin A results in decreased expression of ESR1 mRNA] (PMID 22476901)
- Raloxifene Hydrochloride promotes the reaction [ESR1 protein binds to IGF1 promoter] (PMID 17872375)
- Raloxifene Hydrochloride promotes the reaction [ESR1 protein binds to KLRC3 gene] (PMID 17395694)
- Raloxifene Hydrochloride promotes the reaction [ESR1 protein binds to PTGS2 promoter] (PMID 17872375)
- Raloxifene Hydrochloride results in increased activity of and affects the localization of ESR1 protein (PMID 21256200)
- ESR2 protein affects the reaction [Raloxifene Hydrochloride results in decreased expression of FLNB mRNA] (PMID 14699072)
- ESR2 protein affects the reaction [Raloxifene Hydrochloride results in decreased expression of IER3 mRNA] (PMID 14699072)
- ESR2 protein affects the reaction [Raloxifene Hydrochloride results in decreased expression of KLRC2 mRNA] (PMID 14699072)
- ESR2 protein affects the reaction [Raloxifene Hydrochloride results in decreased expression of MSMB mRNA] (PMID 14699072)
- ESR2 protein affects the reaction [Raloxifene Hydrochloride results in decreased expression of NCF2 mRNA] (PMID 14699072)
- ESR2 protein affects the reaction [Raloxifene Hydrochloride results in increased expression of GABRR1 mRNA] (PMID 14699072)
- ESR2 protein affects the reaction [Raloxifene Hydrochloride results in increased expression of TMT1A mRNA] (PMID 14699072)
- ESR2 protein promotes the reaction [Raloxifene Hydrochloride results in increased activity of TERT protein] (PMID 16798746)
- ESR2 protein results in increased susceptibility to Raloxifene Hydrochloride (PMID 17638070, 22398780)
- Raloxifene Hydrochloride binds to and results in increased activity of ESR2 protein (PMID 19059307)
- [Raloxifene Hydrochloride co-treated with ESR2 protein] results in decreased expression of EVI2A mRNA (PMID 19059307)
- [Raloxifene Hydrochloride co-treated with ESR2 protein] results in decreased expression of FADD mRNA (PMID 19059307)
- [Raloxifene Hydrochloride co-treated with ESR2 protein] results in decreased expression of FGD6 mRNA (PMID 19059307)
- [Raloxifene Hydrochloride co-treated with ESR2 protein] results in decreased expression of FGFR2 mRNA (PMID 19059307)
- [Raloxifene Hydrochloride co-treated with ESR2 protein] results in decreased expression of FHL2 mRNA (PMID 19059307)
- [Raloxifene Hydrochloride co-treated with ESR2 protein] results in decreased expression of FLNB mRNA (PMID 19059307)
- [Raloxifene Hydrochloride co-treated with ESR2 protein] results in decreased expression of FOSL2 mRNA (PMID 19059307)
- [Raloxifene Hydrochloride co-treated with ESR2 protein] results in decreased expression of FOXO1 mRNA (PMID 19059307)
- [Raloxifene Hydrochloride co-treated with ESR2 protein] results in decreased expression of FST mRNA (PMID 19059307)
- [Raloxifene Hydrochloride co-treated with ESR2 protein] results in decreased expression of GPRC5C mRNA (PMID 19059307)
- [Raloxifene Hydrochloride co-treated with ESR2 protein] results in decreased expression of HEG1 mRNA (PMID 19059307)
- [Raloxifene Hydrochloride co-treated with ESR2 protein] results in decreased expression of HK1 mRNA (PMID 19059307)
- [Raloxifene Hydrochloride co-treated with ESR2 protein] results in decreased expression of HMOX1 mRNA (PMID 19059307)
- [Raloxifene Hydrochloride co-treated with ESR2 protein] results in decreased expression of HPCAL1 mRNA (PMID 19059307)
- [Raloxifene Hydrochloride co-treated with ESR2 protein] results in decreased expression of HSPB8 mRNA (PMID 19059307)
- [Raloxifene Hydrochloride co-treated with ESR2 protein] results in decreased expression of HTR3A mRNA (PMID 19059307)
- [Raloxifene Hydrochloride co-treated with ESR2 protein] results in decreased expression of INPP5A mRNA (PMID 19059307)
- [Raloxifene Hydrochloride co-treated with ESR2 protein] results in decreased expression of IVL mRNA (PMID 19059307)
- [Raloxifene Hydrochloride co-treated with ESR2 protein] results in decreased expression of KAZN mRNA (PMID 19059307)
- [Raloxifene Hydrochloride co-treated with ESR2 protein] results in decreased expression of KCTD12 mRNA (PMID 19059307)
- [Raloxifene Hydrochloride co-treated with ESR2 protein] results in decreased expression of KIF3C mRNA (PMID 19059307)
- [Raloxifene Hydrochloride co-treated with ESR2 protein] results in decreased expression of KLRC3 mRNA (PMID 19059307)
- [Raloxifene Hydrochloride co-treated with ESR2 protein] results in decreased expression of KLRK1 mRNA (PMID 19059307)
- [Raloxifene Hydrochloride co-treated with ESR2 protein] results in decreased expression of LBH mRNA (PMID 19059307)
- [Raloxifene Hydrochloride co-treated with ESR2 protein] results in decreased expression of LMNB2 mRNA (PMID 19059307)
- [Raloxifene Hydrochloride co-treated with ESR2 protein] results in decreased expression of LRIG1 mRNA (PMID 19059307)
- [Raloxifene Hydrochloride co-treated with ESR2 protein] results in decreased expression of LRRC20 mRNA (PMID 19059307)
- [Raloxifene Hydrochloride co-treated with ESR2 protein] results in decreased expression of LYSMD4 mRNA (PMID 19059307)
- [Raloxifene Hydrochloride co-treated with ESR2 protein] results in decreased expression of MAFF mRNA (PMID 19059307)
- [Raloxifene Hydrochloride co-treated with ESR2 protein] results in decreased expression of MAGEA8 mRNA (PMID 19059307)
- [Raloxifene Hydrochloride co-treated with ESR2 protein] results in decreased expression of MAP3K5 mRNA (PMID 19059307)
- [Raloxifene Hydrochloride co-treated with ESR2 protein] results in decreased expression of MAP3K8 mRNA (PMID 19059307)
- [Raloxifene Hydrochloride co-treated with ESR2 protein] results in decreased expression of MAPKAPK2 mRNA (PMID 19059307)
- [Raloxifene Hydrochloride co-treated with ESR2 protein] results in decreased expression of MBNL2 mRNA (PMID 19059307)
- [Raloxifene Hydrochloride co-treated with ESR2 protein] results in decreased expression of MDFIC mRNA (PMID 19059307)
- [Raloxifene Hydrochloride co-treated with ESR2 protein] results in decreased expression of MEF2A mRNA (PMID 19059307)
- [Raloxifene Hydrochloride co-treated with ESR2 protein] results in decreased expression of MMP12 mRNA (PMID 19059307)
- [Raloxifene Hydrochloride co-treated with ESR2 protein] results in decreased expression of MN1 mRNA (PMID 19059307)
- [Raloxifene Hydrochloride co-treated with ESR2 protein] results in decreased expression of MPPED2 mRNA (PMID 19059307)
- [Raloxifene Hydrochloride co-treated with ESR2 protein] results in decreased expression of MYT1L mRNA (PMID 19059307)
- [Raloxifene Hydrochloride co-treated with ESR2 protein] results in decreased expression of NAV2 mRNA (PMID 19059307)
- [Raloxifene Hydrochloride co-treated with ESR2 protein] results in decreased expression of NCF2 mRNA (PMID 19059307)
- [Raloxifene Hydrochloride co-treated with ESR2 protein] results in decreased expression of NCOA1 mRNA (PMID 19059307)
- [Raloxifene Hydrochloride co-treated with ESR2 protein] results in decreased expression of NCOA4 mRNA (PMID 19059307)
- [Raloxifene Hydrochloride co-treated with ESR2 protein] results in decreased expression of NDRG4 mRNA (PMID 19059307)
- [Raloxifene Hydrochloride co-treated with ESR2 protein] results in decreased expression of NFATC1 mRNA (PMID 19059307)
- [Raloxifene Hydrochloride co-treated with ESR2 protein] results in decreased expression of NFIL3 mRNA (PMID 19059307)
- [Raloxifene Hydrochloride co-treated with ESR2 protein] results in decreased expression of NFKBIA mRNA (PMID 19059307)
- [Raloxifene Hydrochloride co-treated with ESR2 protein] results in decreased expression of NINJ1 mRNA (PMID 19059307)
- [Raloxifene Hydrochloride co-treated with ESR2 protein] results in decreased expression of NPR2 mRNA (PMID 19059307)
- [Raloxifene Hydrochloride co-treated with ESR2 protein] results in decreased expression of NR1D1 mRNA (PMID 19059307)
- [Raloxifene Hydrochloride co-treated with ESR2 protein] results in decreased expression of NR2F6 mRNA (PMID 19059307)
- [Raloxifene Hydrochloride co-treated with ESR2 protein] results in decreased expression of NUAK1 mRNA (PMID 19059307)
- [Raloxifene Hydrochloride co-treated with ESR2 protein] results in decreased expression of OSBPL3 mRNA (PMID 19059307)
- [Raloxifene Hydrochloride co-treated with ESR2 protein] results in decreased expression of OTUB2 mRNA (PMID 19059307)
- [Raloxifene Hydrochloride co-treated with ESR2 protein] results in decreased expression of PCTP mRNA (PMID 19059307)
- [Raloxifene Hydrochloride co-treated with ESR2 protein] results in decreased expression of PDLIM3 mRNA (PMID 19059307)
- [Raloxifene Hydrochloride co-treated with ESR2 protein] results in decreased expression of PHC2 mRNA (PMID 19059307)
- [Raloxifene Hydrochloride co-treated with ESR2 protein] results in decreased expression of PHF11 mRNA (PMID 19059307)
- [Raloxifene Hydrochloride co-treated with ESR2 protein] results in decreased expression of PITPNC1 mRNA (PMID 19059307)
- [Raloxifene Hydrochloride co-treated with ESR2 protein] results in decreased expression of PRKCZ mRNA (PMID 19059307)
- [Raloxifene Hydrochloride co-treated with ESR2 protein] results in decreased expression of PTGER3 mRNA (PMID 19059307)
- [Raloxifene Hydrochloride co-treated with ESR2 protein] results in decreased expression of PTGES mRNA (PMID 19059307)
- [Raloxifene Hydrochloride co-treated with ESR2 protein] results in decreased expression of RCOR3 mRNA (PMID 19059307)
- [Raloxifene Hydrochloride co-treated with ESR2 protein] results in decreased expression of RET mRNA (PMID 19059307)
- [Raloxifene Hydrochloride co-treated with ESR2 protein] results in decreased expression of RETREG1 mRNA (PMID 19059307)
- [Raloxifene Hydrochloride co-treated with ESR2 protein] results in decreased expression of RFTN1 mRNA (PMID 19059307)
- [Raloxifene Hydrochloride co-treated with ESR2 protein] results in decreased expression of RGL1 mRNA (PMID 19059307)
- [Raloxifene Hydrochloride co-treated with ESR2 protein] results in decreased expression of RHOF mRNA (PMID 19059307)
- [Raloxifene Hydrochloride co-treated with ESR2 protein] results in decreased expression of RPS6KA2 mRNA (PMID 19059307)
- [Raloxifene Hydrochloride co-treated with ESR2 protein] results in decreased expression of SALL1 mRNA (PMID 19059307)
- [Raloxifene Hydrochloride co-treated with ESR2 protein] results in decreased expression of SCNN1A mRNA (PMID 19059307)
- [Raloxifene Hydrochloride co-treated with ESR2 protein] results in decreased expression of SEMA3F mRNA (PMID 19059307)
- [Raloxifene Hydrochloride co-treated with ESR2 protein] results in decreased expression of SERPINB6 mRNA (PMID 19059307)
- [Raloxifene Hydrochloride co-treated with ESR2 protein] results in decreased expression of SLC18A3 mRNA (PMID 19059307)
- [Raloxifene Hydrochloride co-treated with ESR2 protein] results in decreased expression of SREBF1 mRNA (PMID 19059307)
- [Raloxifene Hydrochloride co-treated with ESR2 protein] results in decreased expression of SSH1 mRNA (PMID 19059307)
- [Raloxifene Hydrochloride co-treated with ESR2 protein] results in decreased expression of ST3GAL1 mRNA (PMID 19059307)
- [Raloxifene Hydrochloride co-treated with ESR2 protein] results in decreased expression of STK24 mRNA (PMID 19059307)
- [Raloxifene Hydrochloride co-treated with ESR2 protein] results in decreased expression of SYBU mRNA (PMID 19059307)
- [Raloxifene Hydrochloride co-treated with ESR2 protein] results in decreased expression of SYNJ2 mRNA (PMID 19059307)
- [Raloxifene Hydrochloride co-treated with ESR2 protein] results in decreased expression of SYNPO mRNA (PMID 19059307)
- [Raloxifene Hydrochloride co-treated with ESR2 protein] results in decreased expression of TACC1 mRNA (PMID 19059307)
- [Raloxifene Hydrochloride co-treated with ESR2 protein] results in decreased expression of TACC2 mRNA (PMID 19059307)
- [Raloxifene Hydrochloride co-treated with ESR2 protein] results in decreased expression of TBXA2R mRNA (PMID 19059307)
- [Raloxifene Hydrochloride co-treated with ESR2 protein] results in decreased expression of TGFA mRNA (PMID 19059307)
- [Raloxifene Hydrochloride co-treated with ESR2 protein] results in decreased expression of TMOD1 mRNA (PMID 19059307)
- [Raloxifene Hydrochloride co-treated with ESR2 protein] results in decreased expression of TNS3 mRNA (PMID 19059307)
- [Raloxifene Hydrochloride co-treated with ESR2 protein] results in decreased expression of TOB1 mRNA (PMID 19059307)
- [Raloxifene Hydrochloride co-treated with ESR2 protein] results in decreased expression of TRAF3IP2 mRNA (PMID 19059307)
- [Raloxifene Hydrochloride co-treated with ESR2 protein] results in decreased expression of UPF1 mRNA (PMID 19059307)
- [Raloxifene Hydrochloride co-treated with ESR2 protein] results in decreased expression of WNT5A mRNA (PMID 19059307)
- [Raloxifene Hydrochloride co-treated with ESR2 protein] results in decreased expression of ZCCHC24 mRNA (PMID 19059307)
- [Raloxifene Hydrochloride co-treated with ESR2 protein] results in decreased expression of ZMIZ1 mRNA (PMID 19059307)
- [Raloxifene Hydrochloride co-treated with ESR2 protein] results in decreased expression of ZNF395 mRNA (PMID 19059307)
- [Raloxifene Hydrochloride co-treated with ESR2 protein] results in increased expression of FUT9 mRNA (PMID 19059307)
- [Raloxifene Hydrochloride co-treated with ESR2 protein] results in increased expression of GAD1 mRNA (PMID 19059307)
- [Raloxifene Hydrochloride co-treated with ESR2 protein] results in increased expression of GRB10 mRNA (PMID 19059307)
- [Raloxifene Hydrochloride co-treated with ESR2 protein] results in increased expression of GYG1 mRNA (PMID 19059307)
- [Raloxifene Hydrochloride co-treated with ESR2 protein] results in increased expression of HBEGF mRNA (PMID 19059307)
- [Raloxifene Hydrochloride co-treated with ESR2 protein] results in increased expression of ID4 mRNA (PMID 19059307)
- [Raloxifene Hydrochloride co-treated with ESR2 protein] results in increased expression of IFNGR2 mRNA (PMID 19059307)
- [Raloxifene Hydrochloride co-treated with ESR2 protein] results in increased expression of INHBA mRNA (PMID 19059307)
- [Raloxifene Hydrochloride co-treated with ESR2 protein] results in increased expression of JAG1 mRNA (PMID 19059307)
- [Raloxifene Hydrochloride co-treated with ESR2 protein] results in increased expression of KRT17 mRNA (PMID 19059307)
- [Raloxifene Hydrochloride co-treated with ESR2 protein] results in increased expression of KRT34 mRNA (PMID 19059307)
- [Raloxifene Hydrochloride co-treated with ESR2 protein] results in increased expression of LDLRAD4 mRNA (PMID 19059307)
- [Raloxifene Hydrochloride co-treated with ESR2 protein] results in increased expression of LMCD1 mRNA (PMID 19059307)
- [Raloxifene Hydrochloride co-treated with ESR2 protein] results in increased expression of MAP2K3 mRNA (PMID 19059307)
- [Raloxifene Hydrochloride co-treated with ESR2 protein] results in increased expression of NAB1 mRNA (PMID 19059307)
- [Raloxifene Hydrochloride co-treated with ESR2 protein] results in increased expression of NFKBIE mRNA (PMID 19059307)
- [Raloxifene Hydrochloride co-treated with ESR2 protein] results in increased expression of NR3C1 mRNA (PMID 19059307)
- [Raloxifene Hydrochloride co-treated with ESR2 protein] results in increased expression of NR4A3 mRNA (PMID 19059307)
- [Raloxifene Hydrochloride co-treated with ESR2 protein] results in increased expression of OCLN mRNA (PMID 19059307)
- [Raloxifene Hydrochloride co-treated with ESR2 protein] results in increased expression of PCDH7 mRNA (PMID 19059307)
- [Raloxifene Hydrochloride co-treated with ESR2 protein] results in increased expression of PDP1 mRNA (PMID 19059307)
- [Raloxifene Hydrochloride co-treated with ESR2 protein] results in increased expression of PTGS2 mRNA (PMID 19059307)
- [Raloxifene Hydrochloride co-treated with ESR2 protein] results in increased expression of PTP4A3 mRNA (PMID 19059307)
- [Raloxifene Hydrochloride co-treated with ESR2 protein] results in increased expression of PTX3 mRNA (PMID 19059307)
- [Raloxifene Hydrochloride co-treated with ESR2 protein] results in increased expression of RASGRP1 mRNA (PMID 19059307)
- [Raloxifene Hydrochloride co-treated with ESR2 protein] results in increased expression of RCAN2 mRNA (PMID 19059307)
- [Raloxifene Hydrochloride co-treated with ESR2 protein] results in increased expression of RFK mRNA (PMID 19059307)
- [Raloxifene Hydrochloride co-treated with ESR2 protein] results in increased expression of RGS4 mRNA (PMID 19059307)
